A compound

[Properties]
* Formula: C36H62O9
* Exact mass: 638.4394
* Mol weight: 638.87

[Reactions]
* UDP-glucose + Protopanaxatriol <=> UDP + this compound (R12388, EC 2.4.1.367)

[Pathways]
* Biosynthesis of various plant secondary metabolites (map00999)
* Biosynthesis of secondary metabolites (map01110)

[Classification]
* Lipids > PR  Prenol lipids > PR01 Isoprenoids > PR0106 C30 isoprenoids (triterpenes) > PR010608 Dammarane triterpenoids
* Dietary phytochemicals [br08012.html] > Other phytochemicals

Name of this compound: Ginsenoside Rh1
KEGG compound C22129

[Cross-references]
* CAS: 63223-86-9
* PubChem: 405226321
* LIPIDMAPS: LMPR0106080017
